Curated chemical-gene interactions, Comparative Toxicogenomics Database
Organism: Rattus norvegicus

The compound results in increased phosphorylation of protein:
- Nos3 (PMID 22982565)

Effects on cell and tissue processes:
- [the compound results in increased phosphorylation of NOS3 protein] which affects positive regulation of nitric oxide biosynthetic process, in Aorta, Thoracic (PMID 22982565)
- [1,3-bis(4-hydroxyphenyl)-4-methyl-5-(4-(2-piperidinylethoxy)phenol)-1H-pyrazole binds to and results in decreased activity of ESR1 protein] inhibits the reaction [the compound affects vasodilation], in Aorta, Thoracic (PMID 22982565)
- 2-(4-morpholinyl)-8-phenyl-4H-1-benzopyran-4-one inhibits the reaction [the compound affects vasodilation], in Aorta, Thoracic (PMID 22982565)
- [AG 1879 results in decreased activity of SRC protein] inhibits the reaction [the compound affects vasodilation], in Aorta, Thoracic (PMID 22982565)
- the compound affects vasodilation, in Aorta, Thoracic (PMID 22982565)
- [Chrysenes binds to and results in decreased activity of ESR2 protein] inhibits the reaction [the compound affects vasodilation], in Aorta, Thoracic (PMID 22982565)
- dorsomorphin inhibits the reaction [the compound affects vasodilation], in Aorta, Thoracic (PMID 22982565)
- Fulvestrant inhibits the reaction [the compound affects vasodilation], in Aorta, Thoracic (PMID 22982565)
- Pertussis Toxin inhibits the reaction [the compound affects vasodilation], in Aorta, Thoracic (PMID 22982565)

Compound: amurensin G (MeSH C553921)
